CHLAMYDIA PERSISTENCE – A TOOL TO DISSECT CHLAMYDIA-HOST INTERACTIONS
CHLAMYDIA PERSISTENCE – A TOOL TO DISSECT CHLAMYDIA-HOST INTERACTIONS. R.V. Schoborg. Microbes Infect. ;13(7):649-662. PMC3636554, F4

Panel A. There are several likely mechanism(s) by which components of cigarette smoke induce C. pneumoniae persistence []. ATPe released from smoke-exposed cells could induce chlamydial persistence by activating purinergic receptor-linked signaling pathways []. Nitrogen radicals present in cigarette smoke could also react with intracellular tryptophan [], inducing persistence via tryptophan depravation []. As nitrogen radicals also activate intracellular sphingomyelinase (SMase) activity [; ], subsequent reduction in intracellular sphingomyelin would be predicted to restrict recovery from persistence [] and/or productive chlamydial development. Finally, because smoke components are concentrated in host lipid droplets [], these compounds may directly alter chlamydial development when lipid droplets are brought within close proximity to the developing inclusion []. Panel B. Herpes Simplex Virus (HSV) co-infection [] andHSV glycoprotein D (gD)/host nectin-1 interaction [; ] activate a currently unidentified host cellular signaling pathway that induces chlamydial persistence. Since nectin-1 also interacts with other host ligands on adjacent epithelial cells, remodeling of nectin-1 containing adherens junctions may also regulate chlamydial development in the absence of HSV infection. Porcine Epidemic Diarrhea Virus (PEDV) co-infection also induces persistence [] and may do so directly by interacting with a host cell receptor (aminopeptidase N), in a manner analogous to that stimulated by HSVgD/nectin-1 interaction. Alternatively, PEDV infection may activate IDO expression and tryptophan limitation through an IFN-γ- or -α-dependent mechanism. Red lines represent those pathways that restrict chlamydial development; green lines those that promote chlamydial productive replication; arrowheads represent activation events and “T”s indicate inhibition.
